Glycan: (GlcNAc)3 (Man)8 (P)1 (Asn)1
KEGG glycan G11929

Properties
- Mass: 1986.7 (Asn)
- Composition: (GlcNAc)3 (Man)8 (P)1 (Asn)1

Cross-references
- CCSD
- GlyTouCan: G87179RF
- JCGGDB: JCGG-STR000189
